ICOSLG
Organism: Homo sapiens
Protein name: ICOS ligand

Ligands in cell-cell communication lists:
ICOS (Inducible T-cell costimulator): listed by ConnectomeDB2025, OmniPath ligrecextra, connectomeDB2020; most lists have ligand and receptor the other way round; plasma membrane ligand; PMID 23954143, 23275603, 16951355, 10657606, 33033255, 11956294, 11023515